# 3-carbamoyl-2-phenylpropionaldehyde:NAD+ oxidoreductase
KEGG reaction R08307

[Equation]
3-Carbamoyl-2-phenylpropionaldehyde + NAD+ + H2O <=> 3-Carbamoyl-2-phenylpropionic acid + NADH + H+

[Compounds]
* H2O (C00001, H2O)
* NAD+ (C00003, C21H28N7O14P2)
* NADH (C00004, C21H29N7O14P2)
* H+ (C00080, H)
* 3-Carbamoyl-2-phenylpropionaldehyde (C16587, C10H11NO3)
* 3-Carbamoyl-2-phenylpropionic acid (C16591, C10H11NO4)

[Substrate-product pairs]
* NAD+ / NADH (RC00001)
* 3-Carbamoyl-2-phenylpropionaldehyde / 3-Carbamoyl-2-phenylpropionic acid (RC00242)

[Pathways]
* Drug metabolism - cytochrome P450 (map00982)

[Enzymes]
* aldehyde dehydrogenase [NAD(P)+] (EC 1.2.1.5)

[Orthologs]
* aldehyde dehydrogenase (NAD(P)+) (ALDH3, K00129): human ALDH3A1, ALDH1A3, ALDH3B1, ALDH3B2
